Organism: Homo sapiens
Source: miRTarBase
Content: experimentally tested microRNA to target interactions; genes are those of the organism named

Weak evidence from HITS-CLIP, PMID 19536157 (3):
EPRS1, FRRS1L, HLX

Weak evidence from HITS-CLIP, PMID 23313552 (2):
WRN, PPP1R2

Weak evidence from HITS-CLIP, PMID 23824327 (7):
- ATAT1 (alpha tubulin acetyltransferase 1)
- DPP9 (dipeptidyl peptidase 9)
- GYS2 (glycogen synthase 2)
- IRF2BPL (interferon regulatory factor 2 binding protein like)
- POU3F3 (POU class 3 homeobox 3)
- VEZT (vezatin, adherens junctions transmembrane protein)
- ZNF451 (zinc finger protein 451)

Weak evidence from HITS-CLIP, PMID 27418678 (2):
- GABRB1 (gamma-aminobutyric acid type A receptor subunit beta1)
- TESPA1 (thymocyte expressed, positive selection associated 1)

Weak evidence from PAR-CLIP, PMID 20371350 (8):
ABITRAM, JADE3, NSD2, OSBP2, PPWD1, ZBED3, ZBTB33, ZNF449

Weak evidence from PAR-CLIP, PMID 21572407 (9):
LCOR, HDGFL2, E2F8, XIAP, TENT4A, ORC4, ATXN1, EPM2AIP1, IGF1R

Weak evidence from PAR-CLIP, PMID 22012620 (3):
SLC8A1 CNNM2 GMDS

Weak evidence from PAR-CLIP, PMID 22291592 (17):
ACTRT3, ARF6, ARIH1, ATP1B4, BAZ2A, CLOCK, EIF3H, EMP1, LTBP2, MFAP3, MORC1, NSUN3, PLEKHG2, SDE2, TBX15, VTI1B, ZNF704

Weak evidence from PAR-CLIP, PMID 23446348 (6):
CBX6, CREBZF, FERMT2, GOLGA8IP, MGAT4A, ZDHHC18

Weak evidence from PAR-CLIP, PMID 23592263 (6):
CCDC9B, GOLGA8A, LMNB2, NR3C1, PPIC, SLC16A7

Weak evidence from PAR-CLIP, PMID 24398324 (1):
UBE2Z

Weak evidence from PAR-CLIP, PMID 26701625 (5):
CLDND1, IP6K1, PRAG1, RHOG, TOR4A

Weak evidence from PAR-CLIP, PMID 27292025 (2):
- ATP6V1E1 (ATPase H+ transporting V1 subunit E1)
- NCAM2 (neural cell adhesion molecule 2)

microRNA: hsa-miR-4423-3p
